Transferred to 1.14.18.2
EC 1.14.13.45
Class: Oxidoreductases > Acting on paired donors, with incorporation or reduction of molecular oxygen > With NADH or NADPH as one donor, and incorporation of one atom of oxygen into the other donor

Comment:
  Transferred entry: CMP-N-acetylneuraminate monooxygenase. Now EC 1.14.18.2, CMP-N-acetylneuraminate monooxygenase

History:
  EC 1.14.13.45 created 1992, deleted 2003
